methylmercuric chloride
Sparus aurata, Comparative Toxicogenomics Database, MeSH C004925

Methylmercuric chloride results in increased expression of mRNA:
- CAT, DEFBL1, SOD1 (PMID 26409624)
- HSP70, MT, PRDX1 (PMID 26976014)
- BAX, CASP3 (PMID 27041665)
- ABCC5 (PMID 30041384)

Methylmercuric chloride results in decreased expression of mRNA:
- CYBA, IL1B, MT1X, NCF4 (PMID 26409624)
- CAT, GSR (PMID 26976014)
- IGHM (PMID 27041665)

Methylmercuric chloride affects the expression of mRNA:
- HSP70, MT, SOD1 (PMID 27041665)
- ABCB1, ABCC2 (PMID 30041384)

Effects on cell and tissue processes:
- methylmercuric chloride results in increased positive regulation of apoptotic process, in Leukocytes (PMID 26409624)
- methylmercuric chloride results in increased positive regulation of cell death, in Leukocytes, Cells, Cultured (PMID 27041665)
- methylmercuric chloride results in increased positive regulation of cell death, in Erythrocytes, Cells, Cultured (PMID 26976014)
- methylmercuric chloride affects positive regulation of phagocytosis, in Leukocytes (PMID 26409624)
- methylmercuric chloride results in increased positive regulation of reactive oxygen species biosynthetic process, in Leukocytes (PMID 26409624)
- methylmercuric chloride results in decreased positive regulation of respiratory burst, in Leukocytes (PMID 26409624)
